Caption: Crosstalk between the mitochondria and the nucleus resulting in epigenetic markers. Green arrows correspond to signals emitted by mitochondria to influence the nucleus and therefore altering the telomeres, the nucleosome and the DNA. Reactive oxygen species (ROS) mediate damage. Free fatty acids (FFA) and glucose lead to phosphorylation and acetylation of histones. Nicotinamide adenine dinucleotide (NAD+) regulates sirtuins that are histone deacetylases. The blue arrow corresponds to signaling from the nucleus to mitochondrial biogenesis. Peroxisome proliferator-activated receptor gamma coactivator 1 alpha (PCG1α) and forkhead transcription factors (FOXO) regulate mitochondrial biogenesis. The red arrows correspond to the pathway leading to cell death. Mitochondrial permeability transition pore (mtPTP) activation leads to apoptosis.
Paper: Epigenetics of Subcellular Structure Functioning in the Origin of Risk or Resilience to Comorbidity of Neuropsychiatric and Cardiometabolic Disorders. Carlos Manuel Zapata-Martín del Campo, et al. Int J Mol Sci. 2018 May;19(5):1456. PMC5983601, F1
Pathway figure: Crosstalk between the mitochondria and the nucleus resulting in epigenetic markers
